D-xylose degradation in Aspergillus flavus (strain ATCC 200026 / FGSC A1120 / IAM 13836 / NRRL 3357 / JCM 12722 / SRRC 167)

Class: Carbohydrate metabolism

Member: Probable NAD(P)H-dependent D-xylose reductase xyrA, gene xyrA, UniProt B8N195, EC 1.1.1.430, 1.1.1.431
  D-xylose + NADH + H(+) => xylitol + NAD(+) [RHEA:27441]
  D-xylose + NADPH + H(+) => xylitol + NADP(+) [RHEA:27445]
  Evidence for the pathway: by similarity
